N/A, Reproductive failure
Key event 253, AOP-Wiki

Level of organisation: Individual
Component: process multi-organism reproductive process (GO:0044703), action abnormal
Upstream events: Reduction, Eggshell thickness

Part of:
- Cyclooxygenase inhibition leading reproductive failure (AOP 28, as adverse outcome)